(4Z,7S,8E,10Z,13Z,15E,17R,19Z)-7-hydroperoxy17-hydroxydocosa-4,8,10,13,15,19-hexaenoate (cpd34550) in ModelSEED biochemistry

formula C22H31O5, charge -1, mass 375.484; SMILES CC/C=C\C[C@@H](O)/C=C/C=C\C/C=C\C=C\[C@H](C/C=C\CCC(=O)[O-])OO; InChIKey CEMNNVWBEJGCOI-NXPQULCPSA-M

Synonyms: (4Z,7S,8E,10Z,13Z,15E,17R,19Z)-17-hydroxy-7-hydroperoxydocosa-4,8,10,13,15,19-hexaenoate; (7S,17R)-17-hydroxy-7-hydroperoxydocosahexaenoate; 7S-hydroperoxy,17R-hydroxy-docosahexaenoate

MetaCyc CPD66-74

Formed in:
- O2 + (4Z,7E,10Z,13Z,15Z,17R,19Z)-17-hydroxydocosa 4,7,10,13,15,19-hexaenoate => (4Z,7S,8E,10Z,13Z,15E,17R,19Z)-7-hydroperoxy17-hydroxydocosa-4,8,10,13,15,19-hexaenoate (rxn42667)
Consumed in:
- (4Z,7S,8E,10Z,13Z,15E,17R,19Z)-7-hydroperoxy17-hydroxydocosa-4,8,10,13,15,19-hexaenoate => H2O + 7(8)-epoxy-17R-hydroxy-docosahexaenoate (rxn48358)